# Ubiquitous AP-3 Adaptor complex, sigma3a variant
Organism: Mus musculus
Complex Portal accession: CPX-5145
Also called: AP-3 complex; beta3A-AP-3 complex; AP-3 complex, sigma3a variant; Adaptor protein complex 3; beta3A-AP-3 complex, sigma3a variant
Assembly: Heterotetramer

Adaptor complex that links clathrin to the membrane surface of endosomal vesicles and is required for the biogenesis of specialized organelles of the endosomal-lysosomal system, such as melanosomes and platelet dense granules. Once Rab32 (Q9CZE3) and Rab38 (Q8QZZ8) are activated by BLOC-3 (CPX-5083), they interact with AP-3, AP-1 (CPX-5141, CPX-5142 and CPX-5143) and BLOC-2 (CPX-5084) complexes which function as adaptor complexes on early/recycling endosome tubules, where cargoes are loaded into vesicles or transport intermediates and transported to nascent melanosomes and platelet dense granules.

Properties: Member of the adaptor protein (AP) complex family, which includes AP-1, AP-2, AP-3, AP-4 and AP-5 complex. All AP complexes are made of four different types of adaptin chains: one small sigma chain; one medium mu chain; and two large chains, a beta and gamma in AP-1, alpha in AP-2, delta in AP-3, epsilon in AP-4 and zeta in AP-5. AP complexes also share similar structure, constituted of an 90 x 70 x 70 A globular core or head flanked by two approximately 30 A globular appendages or ears. The stalk or hinge that joins the head to the ears is thought to be flexible because the disposition of the ears with respect to the head can vary.

Gene Ontology: vesicle-mediated transport (GO:0016192); clathrin-coated vesicle cargo loading, AP-3-mediated (GO:0035654); AP-3 adaptor complex (GO:0030123); clathrin binding (GO:0030276); early endosome (GO:0005769); platelet dense granule organization (GO:0060155); melanosome assembly (GO:1903232); cargo adaptor activity (GO:0140312)

Components:
Ap3d1 (AP-3 complex subunit delta-1, UniProt O54774), 1 copy
Ap3s1 (AP-3 complex subunit sigma-1, UniProt Q9DCR2), 1 copy
Ap3m1 (AP-3 complex subunit mu-1, UniProt Q9JKC8), 1 copy
Ap3b1 (AP-3 complex subunit beta-1, UniProt Q9Z1T1), 1 copy

Evidence: biological system reconstruction evidence based on inference from background scientific knowledge used in manual assertion (ECO:0005547)
References: PMID 19497727, PMID 23247405, PMID 10611976